A compound

Properties:
- Formula: C20H28O2
- Exact mass: 300.2089
- Mol weight: 300.43

Classification:
- Lipids > PR  Prenol lipids > PR01 Isoprenoids > PR0104 C20 isoprenoids (diterpenes) > PR010405 Abietane diterpenoids
- Phytochemical compounds > Terpenoids > Diterpenoids (C20) > Podocarpanes

The compound described above: Dehydroabietic acid
KEGG compound C12078
Also called: (-)-Dehydroabietic acid; 13-Isopropylpodocarpa-8,11,13-trien-15-oic acid; Abieta-8,11,13-trien-18-oic acid; Dehydroabietate

Cross-references:
- CAS: 1740-19-8
- PubChem: 14229
- ChEBI: 29571 58621
- LIPIDMAPS: LMPR0104050005
- KNApSAcK: C00042455
- J-GLOBAL: J12.735C
